Methane metabolism in an organism that the file does not name
Subsystem of OptFlux repository model iCM925, a genome-scale metabolic model of an organism that the file does not name. It holds 1 reaction and 1 gene.

1. FDHy
   for + nadp => co2 + nadph  (cytoplasm)
   Genes: Cbei_3801